Organism: Legionella pneumophila (strain Lens)

Sub-pathway: L-tryptophan from chorismate
Step 2 of 5: Anthranilate phosphoribosyltransferase, gene trpD (lpl0865), UniProt Q5WY74, EC 2.4.2.18
  N-(5-phospho-beta-D-ribosyl)anthranilate + diphosphate = 5-phospho-alpha-D-ribose 1-diphosphate + anthranilate [RHEA:11768]
  Cofactors: Mg(2+)
  Evidence for the pathway: by sequence model
Step 3 of 5: N-(5'-phosphoribosyl)anthranilate isomerase, gene trpF (lpl1266), UniProt Q5WX33, EC 5.3.1.24
  N-(5-phospho-beta-D-ribosyl)anthranilate = 1-(2-carboxyphenylamino)-1-deoxy-D-ribulose 5-phosphate [RHEA:21540]
  Evidence for the pathway: by sequence model
Step 4 of 5: Indole-3-glycerol phosphate synthase, gene trpC (lpl0864), UniProt Q5WY75, EC 4.1.1.48
  1-(2-carboxyphenylamino)-1-deoxy-D-ribulose 5-phosphate + H(+) = (1S,2R)-1-C-(indol-3-yl)glycerol 3-phosphate + CO2 + H2O [RHEA:23476]
  Evidence for the pathway: by sequence model
Step 5 of 5: Tryptophan synthase alpha chain, gene trpA (lpl1268), UniProt Q5WX31, EC 4.2.1.20
  (1S,2R)-1-C-(indol-3-yl)glycerol 3-phosphate + L-serine = D-glyceraldehyde 3-phosphate + L-tryptophan + H2O [RHEA:10532]
  Evidence for the pathway: by sequence model
Step 5 of 5: Tryptophan synthase beta chain, gene trpB (lpl1267), UniProt Q5WX32, EC 4.2.1.20
  (1S,2R)-1-C-(indol-3-yl)glycerol 3-phosphate + L-serine = D-glyceraldehyde 3-phosphate + L-tryptophan + H2O [RHEA:10532]
  Cofactors: pyridoxal 5'-phosphate
  Evidence for the pathway: by sequence model

Pathway: L-tryptophan biosynthesis (amino-acid biosynthesis) in Legionella pneumophila (strain Lens).
